Curated chemical-gene interactions, Comparative Toxicogenomics Database
Organism: Bufo bufo

The compound results in increased expression of protein:
- NOS2 (PMID 18243363)

Compound: Endosulfan (MeSH D004726)
